MNXR119797: 1-acylglycerophosphocholine O-acyltransferase

Reaction: (6Z,9Z,12Z)-octadecatrienoyl-CoA + a glycerolipid = (6Z,9Z,12Z)-octadecatrienoyl-containing glycerolipid + CoA
Not balanced or not checked.
EC numbers: 2.3.1.23 (1-acylglycerophosphocholine O-acyltransferase)

The same reaction in each source database:
- MetaCyc RXN-16043: gamma-linolenoyl-CoA + a glycerolipid <= a [glycerolipid]-gamma-linolenate + coenzyme A
